Pseudomonas aeruginosa UCBPP-PA14 (BioModels MODEL2106110001): Transport (part 2 of 2)
Organism: Pseudomonas aeruginosa UCBPP-PA14
238 reactions and 272 genes.

reaction | equation | compartment | EC | gene rule | PMID
rxn05552: ethanesulfonate transport via ABC system | H2O [cytosol] + ATP [cytosol] + ethanesulfonate [extracellular] → ADP [cytosol] + Phosphate [cytosol] + H+ [cytosol] + ethanesulfonate [cytosol] | several | - | (atsC and atsB) or (PA14_34770 and PA14_34780 and PA14_34790) or (ssuB and ssuC and ssuA) or (ssuC and ssuB) | -
rxn05585: hexanesulfonate transport via ABC system | H2O [cytosol] + ATP [cytosol] + hexanesulfonate [extracellular] → ADP [cytosol] + Phosphate [cytosol] + H+ [cytosol] + hexanesulfonate [cytosol] | several | - | (atsC and atsB) or (PA14_34770 and PA14_34780 and PA14_34790) or (ssuB and ssuC and ssuA) or (ssuC and ssuB) | -
rxn05621: methanesulfonate transport via ABC system | H2O [cytosol] + ATP [cytosol] + methanesulfonate [extracellular] → ADP [cytosol] + Phosphate [cytosol] + H+ [cytosol] + methanesulfonate [cytosol] | several | - | (atsC and atsB) or (PA14_34770 and PA14_34780 and PA14_34790) or (ssuB and ssuC and ssuA) or (ssuC and ssuB) | -
rxn05620: MOPS transport via ABC system | H2O [cytosol] + ATP [cytosol] + MOPS [extracellular] → ADP [cytosol] + Phosphate [cytosol] + H+ [cytosol] + MOPS [cytosol] | several | - | (atsC and atsB) or (PA14_34770 and PA14_34780 and PA14_34790) or (ssuB and ssuC and ssuA) or (ssuC and ssuB) | -
rxn05656: sulfoacetate transport via ABC system | H2O [cytosol] + ATP [cytosol] + Sulfoacetate [extracellular] → ADP [cytosol] + Phosphate [cytosol] + H+ [cytosol] + Sulfoacetate [cytosol] | several | - | (atsC and atsB) or (PA14_34770 and PA14_34780 and PA14_34790) or (ssuB and ssuC and ssuA) or (ssuC and ssuB) | -
rJB00225: D-Fructose transport via PEP:Pyr PTS | Phosphoenolpyruvate [cytosol] + D-Fructose [extracellular] → Pyruvate [cytosol] + D-fructose-6-phosphate [cytosol] | several | - | fruA and fruK and fruB | -
rxn05560: D-fructose transport via PEP:Pyr PTS | Phosphoenolpyruvate [cytosol] + D-Fructose [extracellular] ⇌ Pyruvate [cytosol] + D-fructose-1-phosphate [cytosol] | several | - | fruA and fruB | -
rxn05485: N-Acetyl-D-glucosamine transport via PEP:Pyr PTS | Phosphoenolpyruvate [cytosol] + N-Acetyl-D-glucosamine [extracellular] ⇌ Pyruvate [cytosol] + N-Acetyl-D-glucosamine 6-phosphate [cytosol] | several | 2.7.1.69 | nagE and nagF | -
rxn02005: trehalose transport via PEP:Pyr PTS | Phosphoenolpyruvate [cytosol] + TRHL [extracellular] ⇌ Pyruvate [cytosol] + Trehalose 6-phosphate [cytosol] | several | 2.7.1.69 | nagF | -
rxn05469: Pyruvate transport in via proton symport | Pyruvate [extracellular] + H+ [extracellular] ⇌ Pyruvate [cytosol] + H+ [cytosol] | several | - | - | -
rxn05209: Sodium proton antiporter  HNA is 11 | H+ [cytosol] + Na+ [extracellular] ⇌ H+ [extracellular] + Na+ [cytosol] | several | - | nhaP or ycgO or yjcE or PA14_36960 | -
rxn05582: Glycine reversible transport via proton symport | Glycine [extracellular] + H+ [extracellular] ⇌ Glycine [cytosol] + H+ [cytosol] | several | 2.A.3.1.- | PA14_12990 or betT or betT1 | -
rxn10537: GLYt4 | Glycine [extracellular] + Na+ [extracellular] ⇌ Glycine [cytosol] + Na+ [cytosol] | several | - | PA14_35460 | -
rxn05172: Taurine transport via ABC system | H2O [cytosol] + ATP [cytosol] + Taurine [extracellular] → ADP [cytosol] + Phosphate [cytosol] + H+ [cytosol] + Taurine [cytosol] | several | 3.6.3.36 | PA14_12920 and PA14_12940 and PA14_12960 | -
rxn10559: 4-Hydroxyphenylacetate transport | H+ [extracellular] + 4-Hydroxyphenylacetate [extracellular] ⇌ H+ [cytosol] + 4-Hydroxyphenylacetate [cytosol] | several | - | hpaX or yfaV | -
rxn12591: Tartrate permease | 2 H+ [extracellular] + Tartrate [extracellular] ⇌ 2 H+ [cytosol] + Tartrate [cytosol] | several | - | hpaX or yfaV | -
rxn05190: Ferroxamine transport via ABC system | H2O [cytosol] + ATP [cytosol] + Fe-enterochlin [extracellular] → ADP [cytosol] + Phosphate [cytosol] + H+ [cytosol] + Fe-enterochlin [cytosol] | several | - | fepB and fepC and fepD and fepG and PA14_10200 | -
rxn05533: Dipeptide transport via ABC system (ala-asp) | H2O [cytosol] + ATP [cytosol] + ala-L-asp-L [extracellular] → ADP [cytosol] + Phosphate [cytosol] + H+ [cytosol] + ala-L-asp-L [cytosol] | several | 3.6.3.23, 3.A.1.5.- | PA14_58440 and dppC and dppD and dppF | -
rxn05540: Dipeptide transport via ABC system (ala-gln) | H2O [cytosol] + ATP [cytosol] + Ala-Gln [extracellular] → ADP [cytosol] + Phosphate [cytosol] + H+ [cytosol] + Ala-Gln [cytosol] | several | 3.6.3.23, 3.A.1.5.- | PA14_58440 and dppC and dppD and dppF | -
rxn05541: Dipeptide transport via ABC system (ala-glu) | H2O [cytosol] + ATP [cytosol] + ala-L-glu-L [extracellular] → ADP [cytosol] + Phosphate [cytosol] + H+ [cytosol] + ala-L-glu-L [cytosol] | several | 3.A.1.5.- | PA14_58440 and dppC and dppD and dppF | -
rxn05542: Dipeptide transport via ABC system (ala-gly) | H2O [cytosol] + ATP [cytosol] + L-alanylglycine [extracellular] → ADP [cytosol] + Phosphate [cytosol] + H+ [cytosol] + L-alanylglycine [cytosol] | several | 3.6.3.23, 3.A.1.5.- | PA14_58440 and dppC and dppD and dppF | -
rxn05543: Dipeptide transport via ABC system (ala-his) | H2O [cytosol] + ATP [cytosol] + Ala-His [extracellular] → ADP [cytosol] + Phosphate [cytosol] + H+ [cytosol] + Ala-His [cytosol] | several | 3.6.3.23, 3.A.1.5.- | PA14_58440 and dppC and dppD and dppF | -
rxn05544: Dipeptide transport via ABC system (ala-leu) | H2O [cytosol] + ATP [cytosol] + Ala-Leu [extracellular] → ADP [cytosol] + Phosphate [cytosol] + H+ [cytosol] + Ala-Leu [cytosol] | several | 3.6.3.23, 3.A.1.5.- | PA14_58440 and dppC and dppD and dppF | -
rxn05545: Dipeptide transport via ABC system (ala-thr) | H2O [cytosol] + ATP [cytosol] + ala-L-Thr-L [extracellular] → ADP [cytosol] + Phosphate [cytosol] + H+ [cytosol] + ala-L-Thr-L [cytosol] | several | 3.A.1.5.- | PA14_58440 and dppC and dppD and dppF | -
rxn05539: Dipeptide transport via ABC system (cgly) | H2O [cytosol] + ATP [cytosol] + Cys-Gly [extracellular] → ADP [cytosol] + Phosphate [cytosol] + H+ [cytosol] + Cys-Gly [cytosol] | several | 3.6.3.23, 3.A.1.5.- | PA14_58440 and dppC and dppD and dppF | -
rxn05546: Dipeptide transport via ABC system (gly-asn) | H2O [cytosol] + ATP [cytosol] + gly-asn-L [extracellular] → ADP [cytosol] + Phosphate [cytosol] + H+ [cytosol] + gly-asn-L [cytosol] | several | 3.A.1.5.- | PA14_58440 and dppC and dppD and dppF | -
rxn05537: Dipeptide transport via ABC system (gly-asp) | H2O [cytosol] + ATP [cytosol] + gly-asp-L [extracellular] → ADP [cytosol] + Phosphate [cytosol] + H+ [cytosol] + gly-asp-L [cytosol] | several | 3.6.3.23 | PA14_58440 and dppC and dppD and dppF | -
rxn05547: Dipeptide transport via ABC system (gly-gln) | H2O [cytosol] + ATP [cytosol] + Gly-Gln [extracellular] → ADP [cytosol] + Phosphate [cytosol] + H+ [cytosol] + Gly-Gln [cytosol] | several | 3.6.3.23, 3.A.1.5.- | PA14_58440 and dppC and dppD and dppF | -
rxn05534: Dipeptide transport via ABC system (gly-glu) | H2O [cytosol] + ATP [cytosol] + gly-glu-L [extracellular] → ADP [cytosol] + Phosphate [cytosol] + H+ [cytosol] + gly-glu-L [cytosol] | several | - | PA14_58440 and dppC and dppD and dppF | -
rxn05535: Dipeptide transport via ABC system (gly-met) | H2O [cytosol] + ATP [cytosol] + Gly-Met [extracellular] → ADP [cytosol] + Phosphate [cytosol] + H+ [cytosol] + Gly-Met [cytosol] | several | 3.6.3.23, 3.A.1.5.- | PA14_58440 and dppC and dppD and dppF | -
rxn05538: Dipeptide transport via ABC system (gly-pro-L) | H2O [cytosol] + ATP [cytosol] + gly-pro-L [extracellular] → ADP [cytosol] + Phosphate [cytosol] + H+ [cytosol] + gly-pro-L [cytosol] | several | 3.A.1.5.- | PA14_58440 and dppC and dppD and dppF | -
rxn05536: Dipeptide transport via ABC system (met-ala) | H2O [cytosol] + ATP [cytosol] + met-L-ala-L [extracellular] → ADP [cytosol] + Phosphate [cytosol] + H+ [cytosol] + met-L-ala-L [cytosol] | several | 3.A.1.5.- | PA14_58440 and dppC and dppD and dppF | -
rxn12848: Gly-Cys ABC transporters | H2O [cytosol] + ATP [cytosol] + Gly-Cys [extracellular] → ADP [cytosol] + Phosphate [cytosol] + Gly-Cys [cytosol] + H+ [cytosol] | several | 3.A.1.5.- | PA14_58440 and dppC and dppD and dppF | -
rxn12849: Gly-Leu ABC transporters | H2O [cytosol] + ATP [cytosol] + Gly-Leu [extracellular] → ADP [cytosol] + Phosphate [cytosol] + Gly-Leu [cytosol] + H+ [cytosol] | several | 3.A.1.5.- | PA14_58440 and dppC and dppD and dppF | -
rxn12850: Gly-Phe ABC transporters | H2O [cytosol] + ATP [cytosol] + Gly-Phe [extracellular] → ADP [cytosol] + Phosphate [cytosol] + Gly-Phe [cytosol] + H+ [cytosol] | several | 3.A.1.5.- | PA14_58440 and dppC and dppD and dppF | -
rxn12851: Gly-Try ABC transporters | H2O [cytosol] + ATP [cytosol] + Gly-Tyr [extracellular] → ADP [cytosol] + Phosphate [cytosol] + Gly-Tyr [cytosol] + H+ [cytosol] | several | 3.A.1.5.- | PA14_58440 and dppC and dppD and dppF | -
rJB00232: trans-4-Hydroxy-L-proline-ABC transport | H2O [cytosol] + ATP [cytosol] + trans-4-Hydroxy-L-proline [extracellular] ⇌ ADP [cytosol] + Phosphate [cytosol] + H+ [cytosol] + trans-4-Hydroxy-L-proline [cytosol] | several | - | proV and proW and proX | -
rxn05195: Fe3+-ABC transport | H2O [cytosol] + ATP [cytosol] + fe3 [extracellular] ⇌ ADP [cytosol] + Phosphate [cytosol] + H+ [cytosol] + fe3 [cytosol] | several | 3.6.3.30 | PA14_68890 and fbpA and PA14_68920 | -
rxn05466: Ammonia reversible transport | NH3 [extracellular] ⇌ NH3 [cytosol] | several | - | amtB or PA14_24780 | -
rxn05145: Phosphate transport via ABC system | H2O [cytosol] + ATP [cytosol] + Phosphate [extracellular] → ADP [cytosol] + 2 Phosphate [cytosol] + H+ [cytosol] | several | 3.6.3.27 | pstA and pstB and pstC and PA14_70860 | -
rxn10196: Teichoic acid (D-alanine substituted) export | Prenol-45n teichoic acid-alanine substituted + Peptidoglycan polymer (n-1 subunits) ⇌ Undecaprenylphosphate + glycerol teichoic acid (n=45), linked, D-ala substituted | cytosol | 3.6.3.40 | wzt and wzm | -
rxn10195: Teichoic acid (glucose substituted) export | Prenol-45n teichoic acid-glucose substituted + Peptidoglycan polymer (n-1 subunits) ⇌ Undecaprenylphosphate + glycerol teichoic acid (n=45), linked, glucose substituted | cytosol | 3.6.3.40 | wzt and wzm | -
rxn10194: Teichoic acid (unsubstituted) export | Prenol-45n teichoic acid + Peptidoglycan polymer (n-1 subunits) ⇌ Undecaprenylphosphate + glycerol teichoic acid (n=45), linked, unsubstituted | cytosol | 3.6.3.40 | wzt and wzm | -
rxn05183: D-methionine transport via ABC system | H2O [cytosol] + ATP [cytosol] + D-Methionine [extracellular] → ADP [cytosol] + Phosphate [cytosol] + H+ [cytosol] + D-Methionine [cytosol] | several | 7.4.2.j | (PA14_72640 and yaeE and abc) or (metQ-l and metN-1 and metI-1) | -
rxn05219: L-methionine transport via ABC system | H2O [cytosol] + ATP [cytosol] + L-Methionine [extracellular] → ADP [cytosol] + Phosphate [cytosol] + L-Methionine [cytosol] + H+ [cytosol] | several | 3.6.3.22 | (PA14_72640 and yaeE and abc) or (metQ-l and metN-1 and metI-1) | -
rxn13865: 2-oxohexanedioic acid transport in via proton symport | H+ [extracellular] + 2-oxohexanedioic acid [extracellular] ⇌ H+ [cytosol] + 2-oxohexanedioic acid [cytosol] | several | - | pcaT | -
rxn05673: D-galacturonate transport via proton symport, reversible | H+ [extracellular] + D-Galacturonate [extracellular] → H+ [cytosol] + D-Galacturonate [cytosol] | several | 2.A.1.14.- | PA14_02990 | -
rxn05574: D-glucuronate transport via proton symport, reversible | H+ [extracellular] + Glucuronate [extracellular] → H+ [cytosol] + Glucuronate [cytosol] | several | 2.A.1.14.- | PA14_02990 | -
rxn10132: Cyanate transport via proton symport | H+ [extracellular] + Cyanate [extracellular] ⇌ H+ [cytosol] + Cyanate [cytosol] | several | - | cynX | -
rxn05508: L asparagine reversible transport via proton symport | H+ [extracellular] + L-Asparagine [extracellular] ⇌ H+ [cytosol] + L-Asparagine [cytosol] | several | - | PA14_04210 | -
rxn11268: phosphate ABC transporter permease protein | PPi [cytosol] + H+ [cytosol] → PPi [extracellular] + H+ [extracellular] | several | - | PA14_05870 | -
rxn12788: cis-Aconitate porin opdH | cis-Aconitate [extracellular] ⇌ cis-Aconitate [cytosol] | several | - | opdH | -
rxn13854: muconate transport in via proton symport | H+ [extracellular] + cis,cis-Muconate [extracellular] ⇌ H+ [cytosol] + cis,cis-Muconate [cytosol] | several | - | mucK | -
rxn09653: urea reversible transport via proton symport (2 H+) | 2 H+ [extracellular] + Urea [extracellular] ⇌ 2 H+ [cytosol] + Urea [cytosol] | several | - | PA14_45060 | -
rxn05687: PTRCt2 | H+ [extracellular] + Putrescine [extracellular] → H+ [cytosol] + Putrescine [cytosol] | several | - | PA14_41010 | -
rxn09660: SPMDt2 | H+ [extracellular] + Spermidine [extracellular] → H+ [cytosol] + Spermidine [cytosol] | several | - | PA14_41010 | -
rxn05484: ACACt2 | H+ [extracellular] + Acetoacetate [extracellular] ⇌ H+ [cytosol] + Acetoacetate [cytosol] | several | - | PA14_38610 | -
rxn05683: Butyrate transport via proton symport, reversible | H+ [extracellular] + Butyrate [extracellular] → H+ [cytosol] + Butyrate [cytosol] | several | - | PA14_38610 | -
rxn12405: transport of (r)-3-hydroxybutanoate [extraorganism-cytosol](passive) | (R)-3-Hydroxybutanoate [extracellular] ⇌ (R)-3-Hydroxybutanoate [cytosol] | several | - | PA14_38580 | -
rxn10160: D-galactonate transport via proton symport, reversible | H+ [extracellular] + D-Galactonate [extracellular] ⇌ H+ [cytosol] + D-Galactonate [cytosol] | several | - | PA14_36120 | -
rxn05565: galactarate transport in via proton symport | H+ [extracellular] + D-Mucic acid [extracellular] → H+ [cytosol] + D-Mucic acid [cytosol] | several | 2.A.3.1.- | PA14_36120 | -
rxn05572: D-glucarate transport via proton symport, reversible | H+ [extracellular] + D-Glucarate [extracellular] → H+ [cytosol] + D-Glucarate [cytosol] | several | 2.A.3.1.- | PA14_36120 | -
rxn13791: 2-dehydro-D-gluconate transport (irreversible) | 2-Dehydro-D-gluconate [extracellular] → 2-Dehydro-D-gluconate [cytosol] | several | - | kguT | -
rxn05571: D-gluconate transport via proton symport | H+ [extracellular] + GLCN [extracellular] ⇌ H+ [cytosol] + GLCN [cytosol] | several | - | gnuT | -
rxn10974: Tyrosine porin opdT | L-Tyrosine [extracellular] ⇌ L-Tyrosine [cytosol] | several | - | oprD3 | 21751344
rxn05301: L tyrosine reversible transport via proton symport | H+ [extracellular] + L-Tyrosine [extracellular] ⇌ H+ [cytosol] + L-Tyrosine [cytosol] | several | 2.A.3.1.- | PA14_15700 or mtr or PA14_39750 | -
rxn05559: formate transport in via proton symport | Formate [extracellular] + H+ [extracellular] ⇌ Formate [cytosol] + H+ [cytosol] | several | - | yfdC | -
rxn13800: Aerobactin transport via ABC system | H2O [cytosol] + ATP [cytosol] + Aerobactin [extracellular] → ADP [cytosol] + Phosphate [cytosol] + H+ [cytosol] + Aerobactin [cytosol] | several | - | PA14_26400 | -
rxn05188: Ferrichrome transport via ABC system | H2O [cytosol] + ATP [cytosol] + Ferrichrome [extracellular] → ADP [cytosol] + Phosphate [cytosol] + H+ [cytosol] + Ferrichrome [cytosol] | several | - | PA14_26400 | -
rxn05306: L phenylalanine reversible transport via proton symport | L-Phenylalanine [extracellular] + H+ [extracellular] ⇌ L-Phenylalanine [cytosol] + H+ [cytosol] | several | 2.A.3.1.- | aroP1 or aroP2 or ycjJ | -
rxn05672: D-glutamate transport in via proton symport | H+ [extracellular] + D-Glutamate [extracellular] ⇌ H+ [cytosol] + D-Glutamate [cytosol] | several | - | gltS | -
rxn05595: Potassium reversible transport  via proton symport | H+ [extracellular] + K+ [extracellular] ⇌ H+ [cytosol] + K+ [cytosol] | several | 2.A.37.-.- | trkH or PA14_40470 | -
rxn09171: Sodium-propionate symporter | Propionate [extracellular] + Na+ [extracellular] ⇌ Propionate [cytosol] + Na+ [cytosol] | several | - | yjcG or PA14_35920 or putP | -
rxn13920: Alginate production outer membrane protein | Acetylated Alginate [cytosol] ⇌ Acetylated Alginate [extracellular] | several | - | algE | -
rxn05581: Glycerol transport via channel | Glycerol [cytosol] ⇌ Glycerol [extracellular] | several | - | glpF | -
rxn05516: cadmium transport out via ABC system | H2O [cytosol] + ATP [cytosol] + Cd2+ [cytosol] → ADP [cytosol] + Phosphate [cytosol] + H+ [cytosol] + Cd2+ [extracellular] | several | 3.6.3.46 | cadA | -
rxn10144: ASNabc | H2O [cytosol] + ATP [cytosol] + L-Asparagine [extracellular] → ADP [cytosol] + Phosphate [cytosol] + H+ [cytosol] + L-Asparagine [cytosol] | several | 3.6.3.21 | yhdW | -
rxn05557: FEDCabc | H2O [cytosol] + ATP [cytosol] + 2 Citrate [extracellular] + fe3 [extracellular] → ADP [cytosol] + Phosphate [cytosol] + H+ [cytosol] + 2 Citrate [cytosol] + fe3 [cytosol] | several | - | fecA | -
rxn05214: citrate transport in via Mg complex | H+ [extracellular] + Citrate [extracellular] + Mg [extracellular] ⇌ H+ [cytosol] + Citrate [cytosol] + Mg [cytosol] | several | - | citM | -
rxn05211: Citrate reversible transport via symport | H+ [extracellular] + Citrate [extracellular] ⇌ H+ [cytosol] + Citrate [cytosol] | several | 2.A.1.6.- | citA | -
rxn05616: magnesium transport in/out via permease (no H+) | Mg [cytosol] ⇌ Mg [extracellular] | several | 1.A.35.-.- | mgtA or PA14_45970 or mgtE | -
rxn10571: magnesium transport via ABC system | H2O [cytosol] + ATP [cytosol] + Mg [extracellular] → ADP [cytosol] + Phosphate [cytosol] + H+ [cytosol] + Mg [cytosol] | several | 3.6.3.2 | mgtA | -
rxn05551: ETHAt6 | H+ [extracellular] + Aminoethanol [extracellular] → H+ [cytosol] + Aminoethanol [cytosol] | several | 2.A.3.5.- | PA14_11790 | -
rxn05515: Cobalamin uptake in via ABC transport | H2O [cytosol] + ATP [cytosol] + Vitamin B12r [extracellular] → ADP [cytosol] + Phosphate [cytosol] + H+ [cytosol] + Vitamin B12r [cytosol] | several | 3.6.3.33 | PA14_11530 | -
rJB00223: D-L-Inositol-ABC transport | H2O [cytosol] + ATP [cytosol] + L-Inositol [extracellular] ⇌ ADP [cytosol] + Phosphate [cytosol] + H+ [cytosol] + L-Inositol [cytosol] | several | - | yaaU | -
rxn05526: chromate transport out via proton antiport | H+ [extracellular] + chromate [cytosol] ⇌ H+ [cytosol] + chromate [extracellular] | several | 2.A.51.-.- | chrA | -
rxn05618: manganese transport in via proton symport | Mn2+ [extracellular] + H+ [extracellular] → Mn2+ [cytosol] + H+ [cytosol] | several | 2.A.55.-.- | mntH1 or mntH2 | -
rJB00241: Pyroglutamate porin | 5-Oxoproline [extracellular] ⇌ 5-Oxoproline [cytosol] | several | - | PA14_58410 | -
rxn10171: D-Lactate permease | H+ [extracellular] + D-Lactate [extracellular] ⇌ H+ [cytosol] + D-Lactate [cytosol] | several | - | lldP | -
rxn05470: Glycolate transport via proton symport, reversible | H+ [extracellular] + Glycolate [extracellular] ⇌ H+ [cytosol] + Glycolate [cytosol] | several | - | lldP | -
rxn05602: L-lactate reversible transport via proton symport | H+ [extracellular] + L-Lactate [extracellular] ⇌ H+ [cytosol] + L-Lactate [cytosol] | several | - | lldP | -
rxn05157: Urea transport via ABC system | H2O [cytosol] + ATP [cytosol] + Urea [extracellular] → ADP [cytosol] + Phosphate [cytosol] + H+ [cytosol] + Urea [cytosol] | several | - | PA14_64280 and PA14_64290 and PA14_64300 and PA14_64310 | -
rxn05494: D-alanine transport via proton symport | H+ [extracellular] + D-Alanine [extracellular] → H+ [cytosol] + D-Alanine [cytosol] | several | 2.A.3.1.- | hutT or PA14_54040 | -
rxn12604: Urocanate transporter | H+ [extracellular] + Urocanate [extracellular] ⇌ H+ [cytosol] + Urocanate [cytosol] | several | - | codB | -
rxn05638: L proline reversible transport via proton symport | H+ [extracellular] + L-Proline [extracellular] → H+ [cytosol] + L-Proline [cytosol] | several | - | PA14_70920 | -
rxn10151: Aspartate transport via proton symport (2 H) | L-Aspartate [extracellular] + 2 H+ [extracellular] → L-Aspartate [cytosol] + 2 H+ [cytosol] | several | - | gltP | -
rxn13832: N-formyl-L-methionine transport via ABC system | H2O [cytosol] + ATP [cytosol] + N-Formyl-L-methionine [extracellular] → ADP [cytosol] + Phosphate [cytosol] + H+ [cytosol] + N-Formyl-L-methionine [cytosol] | several | - | yaeE | -
rxn05493: 2 oxoglutarate reversible transport via symport | 2-Oxoglutarate [extracellular] + H+ [extracellular] ⇌ 2-Oxoglutarate [cytosol] + H+ [cytosol] | several | 2.A.1.6.- | kgtP | -
rxn05467: CO2 transporter via diffusion | CO2 [extracellular] ⇌ CO2 [cytosol] | several | - | - | -
rxn05319: H2O transport via diffusion | H2O [extracellular] ⇌ H2O [cytosol] | several | - | - | -
rxn10577: Nitrogen exchange, diffusion | N2 [extracellular] ⇌ N2 [cytosol] | several | - | - | -
rxn05468: O2 transport  diffusion | O2 [extracellular] ⇌ O2 [cytosol] | several | - | - | -
rxn13799: 5mta transport irreversible, extracellular | 5-Methylthioadenosine [cytosol] ⇌ 5-Methylthioadenosine [extracellular] | several | - | - | -
rxn05488: Acetate reversible transport via proton symport | Acetate [extracellular] + H+ [extracellular] ⇌ Acetate [cytosol] + H+ [cytosol] | several | 2.A.1.13.- | yjcG or PA14_35920 | -
rxn05495: BALAt2r | H+ [extracellular] + beta-Alanine [extracellular] ⇌ H+ [cytosol] + beta-Alanine [cytosol] | several | - | - | -
rxn05511: Butanediol transport in/out via proton symport | H+ [extracellular] + BDOH [extracellular] ⇌ H+ [cytosol] + BDOH [cytosol] | several | - | - | -
rxn13822: deoxyadenosine transport | 5'-Deoxyadenosine [cytosol] ⇌ 5'-Deoxyadenosine [extracellular] | several | - | - | -
rxn09683: ethanol reversible transport | Ethanol [extracellular] ⇌ Ethanol [cytosol] | several | - | - | -
rxn13837: glutarate transport via h+ symport | H+ [extracellular] + Glutarate [extracellular] ⇌ H+ [cytosol] + Glutarate [cytosol] | several | - | - | -
rxn09680: Glycoaldehydye reversible transport | Glycolaldehyde [extracellular] ⇌ Glycolaldehyde [cytosol] | several | - | - | -
rxn13924: PQS release | 2-heptyl-3-hydroxy-4-quinolone [cytosol] ⇌ 2-heptyl-3-hydroxy-4-quinolone [extracellular] | several | - | - | -
rJB00285: cis-2-Decenoic acid(DSF) release | cis-2-Decenoic acid [cytosol] → cis-2-Decenoic acid [extracellular] | several | - | - | -
rxn10481: Cuabc | H2O [cytosol] + ATP [cytosol] + Cu2+ [extracellular] → ADP [cytosol] + Phosphate [cytosol] + Cu2+ [cytosol] + H+ [cytosol] | several | 3.6.3.4 | cadA or PA14_13170 | -
rxn05528: Copper export via ATPase | H2O [cytosol] + ATP [cytosol] + Cu2+ [cytosol] → ADP [cytosol] + Phosphate [cytosol] + Cu2+ [extracellular] + H+ [cytosol] | several | 3.6.3.4 | cadA or PA14_13170 | -
rxn05315: ZN2t4 | Zn2+ [cytosol] + H+ [extracellular] + K+ [extracellular] ⇌ Zn2+ [extracellular] + H+ [cytosol] + K+ [cytosol] | several | - | czcD | -
rxn05150: Zinc transport via ABC system | H2O [cytosol] + ATP [cytosol] + Zn2+ [extracellular] → ADP [cytosol] + Phosphate [cytosol] + Zn2+ [cytosol] + H+ [cytosol] | several | 3.6.3.5 | znuA and znuB and znuC | -
rxn13919: zinc transport out via antiport | Zn2+ [cytosol] + H+ [extracellular] → Zn2+ [extracellular] + H+ [cytosol] | several | - | (PA14_31010 and PA14_31030 and PA14_31040) or (czcB and czcC) | -
rxn13918: zinc transport out via ABC system | H2O [cytosol] + ATP [cytosol] + Zn2+ [cytosol] → ADP [cytosol] + Phosphate [cytosol] + Zn2+ [extracellular] + H+ [cytosol] | several | 3.6.3.5, 7.2.2.j | znuA and znuB and znuC | -
rxn05160: D-ribose transport via ABC system | H2O [cytosol] + ATP [cytosol] + D-Ribose [extracellular] → ADP [cytosol] + Phosphate [cytosol] + H+ [cytosol] + D-Ribose [cytosol] | several | 3.6.3.17 | rbsB and rbsA and rbsC | -
rxn05644: D-ribose transport out via ABC system | H2O [cytosol] + ATP [cytosol] + D-Ribose [cytosol] → ADP [cytosol] + Phosphate [cytosol] + H+ [cytosol] + D-Ribose [extracellular] | several | 3.A.1.2.- | rbsC and rbsA and rbsB | -
rxn05151: L-lysine transport via ABC system | H2O [cytosol] + ATP [cytosol] + L-Lysine [extracellular] → ADP [cytosol] + Phosphate [cytosol] + L-Lysine [cytosol] + H+ [cytosol] | several | 3.6.3.21 | (hisJ and hisQ and hisM and hisP) or (PA14_68070 and PA14_68080 and PA14_68090 and PA14_68060) | -
rxn05305: LYSt3r | L-Lysine [cytosol] + H+ [extracellular] → L-Lysine [extracellular] + H+ [cytosol] | several | - | PA14_45240 | -
rxn09674: L-lysine reversible transport via proton symport | L-Lysine [extracellular] + H+ [extracellular] ⇌ L-Lysine [cytosol] + H+ [cytosol] | several | - | lysP | -
rxn05626: nitrite transport out via proton antiport | H+ [extracellular] + Nitrite [cytosol] ⇌ H+ [cytosol] + Nitrite [extracellular] | several | - | narK1 or narK2 | -
rxn05625: Nitrite transport in via proton symport, reversible | H+ [extracellular] + Nitrite [extracellular] → H+ [cytosol] + Nitrite [cytosol] | several | - | narK2 or (narK2 and narK1) | -
rxn05174: Nickel transport via ABC system | H2O [cytosol] + ATP [cytosol] + Ni2+ [extracellular] → ADP [cytosol] + Phosphate [cytosol] + H+ [cytosol] + Ni2+ [cytosol] | several | 3.6.3.24 | PA14_58420 and PA14_58440 and dppC and dppD | -
rxn10581: nickel transport in/out via permease (no H+) | Ni2+ [cytosol] ⇌ Ni2+ [extracellular] | several | - | corA | -